Cyclodextrins (cpd26768) in ModelSEED biochemistry

Synonyms: a Schardinger dextrin; a cyclodextrin; a cyclomaltodextrin

MetaCyc Cyclodextrins

Formed in:
- 1-4-alpha-D-Glucan <=> Cyclodextrins (rxn17549, EC 2.4.1.19)
- Starch <=> Cyclodextrins (rxn22506, EC 2.4.1.19)
Consumed in:
- H2O + Cyclodextrins <=> Maltodextrins (rxn19335, EC 3.2.1.54)